# (Gal)1 (GalNAc)1 (Neu5Ac)1 (Ser/Thr)1
KEGG glycan G10794

Properties
Mass: 656.6 (Ser/Thr)
Composition: (Gal)1 (GalNAc)1 (Neu5Ac)1 (Ser/Thr)1

Reactions
CMP-N-acetylneuraminate + Thomsen-Friedenreich antigen <=> CMP + G10794 (R12704, EC 2.4.3.3)

Pathways
Mucin type O-glycan biosynthesis (map00512)

Cross-references
CCSD
:
6814
7744
7969
19415
22444
22445
41259
47202
GlyTouCan:
G28694FA
JCGGDB:
JCGG-STR026819
